Participants:
- Cd(2+) [cadmium(2+)] (outside): CHEBI:48775; formula Cd, charge 2; SMILES [Cd+2]
- 2 x hydrogencarbonate (outside): CHEBI:17544; formula CHO3, charge -1; SMILES O=C([O-])O
- Cd(2+) [cadmium(2+)] (inside): CHEBI:48775; formula Cd, charge 2; SMILES [Cd+2]
- 2 x hydrogencarbonate (inside): CHEBI:17544; formula CHO3, charge -1; SMILES O=C([O-])O
Reaction SMILES (left to right): [Cd+2].O=C([O-])O.O=C([O-])O>>[Cd+2].O=C([O-])O.O=C([O-])O
Status: approved, transport across a membrane, chemically balanced.

Enzymes curated in Swiss-Prot (9 proteins, 7 organisms):
- Mus musculus (Mouse): Slc39a14, Metal cation symporter ZIP14 (Q75N73; physiological direction left-to-right; experimental; PMID:18270315); Slc39a8, Metal cation symporter ZIP8 (Q91W10; experimental; PMID:16638970)
- Bos taurus (Bovine): SLC39A14, Metal cation symporter ZIP14 (A5D7L5; physiological direction left-to-right; by similarity)
- Danio rerio (Zebrafish) (Brachydanio rerio): slc39a14, Metal cation symporter ZIP14 (A0A0G2KQY6; physiological direction left-to-right; by similarity)
- Homo sapiens (Human): SLC39A14, Metal cation symporter ZIP14 (Q15043; physiological direction left-to-right; by similarity); SLC39A8, Metal cation symporter ZIP8 (Q9C0K1; curator inference; PMID:27466201)
- Pongo abelii (Sumatran orangutan) (Pongo pygmaeus abelii): SLC39A14, Metal cation symporter ZIP14 (Q5RAB7; physiological direction left-to-right; by similarity)
- Rattus norvegicus (Rat): Slc39a8, Metal cation symporter ZIP8 (Q5FVQ0; curator inference; PMID:22898811)
- Xenopus tropicalis (Western clawed frog) (Silurana tropicalis): slc39a14, Metal cation symporter ZIP14 (A4IGY6; physiological direction left-to-right; by similarity)

Literature: PMID:16638970, PMID:18037372, PMID:21653899, PMID:22898811

These participants make up RHEA:62256: Cd(2+)(out) + 2 hydrogencarbonate(out) = Cd(2+)(in) + 2 hydrogencarbonate(in)
